RHEA:61100: (S)-eriodictyol + reduced [NADPH--hemoprotein reductase] + O2 = (2S)-dihydrotricetin + oxidized [NADPH--hemoprotein reductase] + H2O + H(+)

Left side:
- (S)-eriodictyol [eriodictyol]: CHEBI:28412; formula C15H12O6, charge 0; SMILES O=C1C[C@@H](c2ccc(O)c(O)c2)Oc2cc(O)cc(O)c21
- reduced [NADPH--hemoprotein reductase]: GENERIC:11964; reactive part FMNH2 (CHEBI:57618)
- O2 [dioxygen]: CHEBI:15379; formula O2, charge 0; SMILES O=O
Right side:
- (2S)-dihydrotricetin: CHEBI:48026; formula C15H12O7, charge 0; SMILES O=C1C[C@@H](c2cc(O)c(O)c(O)c2)Oc2cc(O)cc(O)c21
- oxidized [NADPH--hemoprotein reductase]: GENERIC:11965; reactive part FMN (CHEBI:58210)
- H2O [water]: CHEBI:15377; formula H2O, charge 0; SMILES O
- H(+) [hydron]: CHEBI:15378; formula H, charge 1; SMILES [H+]
Reaction SMILES (left to right): O=C1C[C@@H](C2=CC=C(O)C(O)=C2)OC2=CC(O)=CC(O)=C12.CC1=C(C)C=C2C(=C1)NC1=C(NC(=O)NC1=O)N2C[C@H](O)[C@H](O)[C@H](O)COP(=O)([O-])[O-].O=O>>O=C1C[C@@H](C2=CC(O)=C(O)C(O)=C2)OC2=C1C(O)=CC(O)=C2.CC1=C(C)C=C2C(=C1)/N=C1/C(=O)[N-]C(=O)N=C1N2C[C@H](O)[C@H](O)[C@H](O)COP(=O)([O-])[O-].[H]O[H].[H+]
Status: approved, chemically balanced.
Cross-references: MetaCyc RXN-7921; KEGG R04902
Comment: RHEA:61100 part of RHEA:61104
Specific form of: a 3'-hydroxy,5'-unsubstituted flavanone + reduced [NADPH--hemoprotein reductase] + O2 = a 3',5'-dihydroxyflavanone + oxidized [NADPH--hemoprotein reductase] + H2O + H(+) (RHEA:18797)

Enzymes curated in Swiss-Prot (8 proteins, 6 organisms):
- Crocosmia x crocosmiiflora (Montbretia) (Crocosmia aurea x Crocosmia pottsii): CYP75B138, Flavonoid 3',5'-hydroxylase CYP75B138 (A0A4D6Q414; physiological direction left-to-right; experimental; PMID:31004005)
- Petunia hybrida (Petunia): CYP75A1, Flavonoid 3',5'-hydroxylase 1 (P48418; physiological direction left-to-right; experimental; PMID:10476065); CYP75A3, Flavonoid 3',5'-hydroxylase 2 (P48419; physiological direction left-to-right; by similarity)
- Campanula medium (Canterbury bells): CYP75A6, Flavonoid 3',5'-hydroxylase (O04773; physiological direction left-to-right; by similarity)
- Eustoma russellianum (Showy prairie gentian) (Eustoma grandiflorum): CYP75A7, Flavonoid 3',5'-hydroxylase (O04790; physiological direction left-to-right; curator inference; PMID:10567704); CYP75A5, Flavonoid 3',5'-hydroxylase (Q96418; physiological direction left-to-right; by similarity)
- Gentiana triflora (Clustered gentian): CYP75A4, Flavonoid 3',5'-hydroxylase (Q96581; physiological direction left-to-right; by similarity)
- Solanum melongena (Eggplant) (Aubergine): CYP75A2, Flavonoid 3',5'-hydroxylase (P37120; physiological direction left-to-right; by similarity)

Literature: PMID:31004005
